# The Nitrogen Fixation Complex, FixABCX (FixABCX) Family (TC 3.D.12)

Transporter Classification Database family. Class 3: Primary Active Transporters; subclass 3.D: Oxidoreduction-driven transporters.

The Nitrogen Fixation Complex, FixABCX (FixABCX) Family The components participating in electron transport to nitrogenase in Rhodospirillum rubrum have been studied (Edgren and Nordlund 2004). A Tn5 mutant, SNT-1, exhibited a decreased growth rate and about 25% of the in vivo nitrogenase activity compared to the wild-type value. The in vitro nitrogenase activity was essentially wild type, indicating that the mutation affects electron transport to nitrogenase. Sequencing showed that the Tn5 insertion is located in fixC, and extended sequencing revealed additional putative fix genes, in the order fixABCX. Complementation of SNT-1 with the whole fix gene cluster in trans restored wild-type nitrogenase activity and growth. Using Western blotting, it was demonstrated that expression of fixA and fixB occurs only under conditions under which nitrogenase is expressed. The SNT-1 mutant was shown to produce larger amounts of both ribulose 1,5-bisphosphate carboxylase/oxygenase and polyhydroxy alkanoates than the wild type, indicating that the redox status was affected by this mutation. Using Western blotting, FixA and FixB proved to be soluble proteins, whereas FixC most likely is a transmembrane protein. Possibly the fixABCX genes encode a membrane protein complex that plays a central role in electron transfer to nitrogenase in R. rubrum. FixC may br the link between nitrogen fixation and the proton motive force generated in the photosynthetic reactions. If so, this would imply that the FixABCX complex is responsive to the pmf by virtue of its proton transport capability. However, this has not been demonstrated. FixX is a ferridoxin-like protein while FixC has an N-terminal TMS plus up to 7 possiible TMSs of low hydrophobicity. FixA and B have characteristics of soluble (cytoplasmic) proteins.